Guanosine + Orthophosphate = Guanine + D-Ribose 1-phosphate ( Purine nucleotides and Nucleosides metabolism )
Source: INOH, through Pathway Commons. Organism: Homo sapiens.
Genes (1): PNP
Small molecules (4): D-Ribose 1-phosphate; Orthophosphate; guanine; guanosine
These relations were computed from reaction records, so a cited paper may support only one of the underlying steps. Where INOH names a whole class, such as kinases, every member is listed, tested or not.

Binary relations derived from the pathway's reactions:
- D-Ribose 1-phosphate is consumed under control of PNP.
- guanine is consumed under control of PNP [PMID 6087295, 9305963].
- guanosine is consumed under control of PNP [PMID 114517, 1384322, 2104852, 3029074, 6087295, 6771276 and 1 more].
- D-Ribose 1-phosphate is used to produce guanosine.
- guanine is used to produce guanosine [PMID 2104852, 3029074, 6087295, 6771276, 9305963].
- guanosine is used to produce D-Ribose 1-phosphate; guanine [PMID 2104852, 3029074, 6087295, 6771276, 9305963].
- PNP controls production of D-Ribose 1-phosphate; guanine [PMID 114517, 2104852, 3029074, 6087295, 6771276, 9305963 and 1 more]; guanosine [PMID 6087295, 9305963].
- D-Ribose 1-phosphate reacts with guanine.
- Orthophosphate reacts with guanosine.